Organism: Homo sapiens
Source: HGNC, mainclass

Members (5):
- SSTR1, SSTR2, SSTR3, SSTR4, SSTR5

Category: Somatostatin receptors